Text mining of the figure suggests these Mus musculus genes: Apoe, Abca1, Abcg1

Caption: Impact of β-CDs on reverse cholesterol transfer (RCT) and in atherosclerosis. As showed in , β-CD family shows promising therapeutic properties in atherosclerosis field. β-CDs are able to extract cholesterol and phospholipids from cell membrane (1) resulting in the decrease of lipid intracellular pools (2). This process leads to an activation of the liver X signaling (LXR) pathway (3) which in turn regulates the expression of ABCA1 and ABCG1 (4). As a consequence, the formation and lipidation of HDL particles are modified (5 and 6). In vitro, lipid extraction by CDs provokes a down-regulation of ABCA1 and ABCG1 expression and a decrease in the free cholesterol transfer to ApoA-I [,]. However, in tissues from ApoE−/− animals or when cells are cholesterol-loaded in vitro, lipid extraction induces an increase in the cholesterol efflux mediated by the up-regulation of these ABC transporters [] (7). Noteworthy, in brain, apolipoprotein E remains the main cholesterol acceptor forming HDL. CD-mediated activation of LXR pathway inhibits inflammatory response (8) [,]. In addition, CDs promote atherosclerotic size plaque reduction in vivo (9) by a HDL-independent mechanism which remains unclear [,]. HDL: High density lipoproteins; LXR: Liver X receptor; ApoA-I/ApoE: Apolipoproteins A-I and E.
Paper: Cyclodextrins as Emerging Therapeutic Tools in the Treatment of Cholesterol-Associated Vascular and Neurodegenerative Diseases. Caroline Coisne, et al. Molecules. 2016 Dec;21(12):1748. PMC6273856, Figure 1
Pathway figure: Impact of Beta-CDs on reverse cholesterol transfer (RCT) and in atherosclerosis
